BioModels BIOMD0000001025: Chaudhury2020 - EC50 expansion and killing mathematical model of CAR-T cell and tumour kinetics

Organism: Homo sapiens
Publication: PMID 33205434
Annotated as: DOID:1240, NCIT:C126102, NCIT:C15438, GO:0002837, DOID:0060058

This ordinary differential equation model of the cellular kinetics and pharmacodynamics of CAR-T cell therapy is described in the publication: Chaudhury, A., Zhu, X., Chu, L., Goliaei, A., June, C., Kearns, J. and Stein, A., 2020. Chimeric Antigen Receptor T Cell Therapies: A Review of Cellular Kinetic‐Pharmacodynamic Modeling Approaches. The Journal of Clinical Pharmacology, 60(S1). DOI: 10.1002/jcph.1691
Comment: This model is based on equations 7-9 from the manuscript.
Abstract: Chimeric antigen receptor T cell (CAR-T cell) therapies have shown significant efficacy in CD19+ leukemias and lymphomas. There remain many challenges and questions for improving next-generation CAR-T cell therapies, and mathematical modeling of CAR-T cells may play a role in supporting further development. In this review, we introduce a mathematical modeling taxonomy for a set of relatively simple cellular kinetic-pharmacodynamic models that describe the in vivo dynamics of CAR-T cell and their interactions with cancer cells. We then discuss potential extensions of this model to include target binding, tumor distribution, cytokine-release syndrome, immunophenotype differentiation, and genotypic heterogeneity.

Compartments: Whole_organism_blood (size 1) BTO:0000089, NCIT:C13413

Species
- Expanding_CAR-T_cells: symbol Expanding_CAR_T_cells; initial 10; fixed; CL:0000084; NCIT:C137999
- Persistent_CAR-T_cells: symbol Persistent_CAR_T_cells; initial 0; fixed; NCIT:C137999; CL:0000084; NCIT:C43623
- Tumor_cells: initial 900; CL:0001063; CL:0001201; CHEBI:144829
- CAR-T_cells: symbol CAR_T_cells; initial 10; fixed; CL:0000084; NCIT:C137999

Reactions
1. Tumor_cell_growth: (nothing) => Tumor_cells
   rate = Whole_organism_blood * Rate_Law_for_Tumour_cell_growth(F_cure, g, Tumor_cells, U_max)
   GO:0008283
2. Tumor_cell_death: Tumor_cells => (nothing)
   modifier: Expanding_CAR-T_cells (raises the rate)
   rate = Whole_organism_blood * Rate_Law_for_Tumour_cell_death(d, Expanding_CAR_T_cells, Tumor_cells, EC_50_d)
   GO:0008219

Rules and equations
- CAR_T_cells = Expanding_CAR_T_cells + Persistent_CAR_T_cells
- F_cure = 1 / (1 + (U_crit / Tumor_cells)^h)
- d(Expanding_CAR_T_cells)/dt = {rho * Expanding_CAR_T_cells * Tumor_cells / (EC_50_rho + Expanding_CAR_T_cells + Tumor_cells) if time <= T_max; otherwise (-(k_EP + k_E)) * Expanding_CAR_T_cells}
- d(Persistent_CAR_T_cells)/dt = {0 if time <= T_max; otherwise k_EP * Expanding_CAR_T_cells - beta * Persistent_CAR_T_cells}

Functions
- Rate_Law_for_Tumour_cell_death(d, C_E, U, EC_50_d) = d * C_E * U / (EC_50_d + C_E + U)
- Rate_Law_for_Tumour_cell_growth(F_cure, g, U, U_max) = F_cure * g * U * (log10(U_max) - log10(U)) / log10(U_max)

Parameters
rho = 8.8 1/d; k_E = 0.16 1/d; EC_50_rho (EC_50,rho) = 1 #/ul; g = 0.2 1/d; d = 0.35 1/d; k_EP = 0.0012 1/d; beta = 0.0032 1/d; U_crit = 0.1 #/ul; U_max = 1000 #/ul; h = 3; EC_50_d (EC_50,d) = 10 #/ul; T_max = 9.3 d
h_T = 3